Organism: Escherichia coli K-12 MG1655
EC: 2.7.1.-
General function: tRNA splicing, via endonucleolytic cleavage and ligation
Specific function: Removes the 2'-phosphate from RNA via an intermediate in which the phosphate is ADP-ribosylated by NAD followed by a presumed transesterification to release the RNA and generate ADP-ribose 1''-2''-cyclic phosphate (APPR>P). May function as an ADP-ribosylase.

Gene Ontology
Function: phosphotransferase activity, alcohol group as acceptor; transferase activity, transferring phosphorus-containing groups; tRNA splicing, via endonucleolytic cleavage and ligation

Protein: RNA 2'-phosphotransferase (kptA, b4331, UniProt P39380)